Pathway figure: Simplified gluconeogenic pathway from [2-13C]pyruvate
Paper: 13C NMR study of the effects of leptin treatment on kinetics of hepatic intermediary metabolism. Sheila M. Cohen, et al. Proc Natl Acad Sci U S A. 1998 Jun 23;95(13):7385-7390. PMC22625, Figure 2

Caption: Simplified gluconeogenic pathway from [2-13C]pyruvate. GS, glycogen synthase; GP, glycogen phosphorylase. 13C-metabolite denotes the presence of more than one isotopomer owing to randomization of the original 13C label in the Krebs cycle. Randomized 13C-pyruvate can reenter the Krebs cycle (not shown).
